MRI1 (methylthioribose-1-phosphate isomerase homolog (S. cerevisiae))
Signalling relations curated in SPIKE. Organism: Homo sapiens.

Upstream: MYC activates (+) MRI1 by transcription regulation. MYC putative target genes [Zeller 2006, PMID 17093053]
Interacts with: MRI1 (Y2H) [PMID 16189514]; MRI1 (Y2H) [PMID 16189514]; ATF7IP (Y2H) [PMID 15231748]